A KEGG ortholog group

Reactions catalysed
4-Carboxy-4-hydroxy-2-oxoadipate <=> (1E)-4-Oxobut-1-ene-1,2,4-tricarboxylate + H2O (R04478)

Pathways
Benzoate degradation (map00362)
Metabolic pathways (map01100)

Functional classification
Enzymes > 4. Lyases > 4.2  Carbon-oxygen lyases > 4.2.1  Hydro-lyases > 4.2.1.83  this ortholog

The ortholog described above: 4-oxalomesaconate hydratase
KEGG ortholog K16515
Symbol: galB
EC: 4.2.1.83

Cross-references
COG: COG2120
GO: 0047584

References
Nogales J et al. Unravelling the gallic acid degradation pathway in bacteria: the gal cluster from Pseudomonas putida. Mol Microbiol 79:359-74 (2011) doi:10.1111/j.1365-2958.2010.07448.x
